EC 5.5.1.1: Muconate cycloisomerase (BRENDA) (part 2 of 3)
Reaction: 2,5-dihydro-5-oxofuran-2-acetate = cis,cis-hexadienedioate

Protein in Pseudomonas sp.: B13 [Schmidt 1980]; RHO1; B1 [Oltmanns 1988]; P51 [Kajander 2003]; isoform CatB [Camara 2007]
Natural substrates and products in Pseudomonas sp.: cis,cis-Muconate -> ? (enzyme of the benzoate catabolism) [Schmidt 1980]; cis,cis-muconate -> muconolactone (enzyme is involved in beta-ketoadipate pathway) [Kajander 2003]
Substrates and products in Pseudomonas sp.: 2-Chloro-cis,cis-muconate -> ? (0.8% of the activity relative to cis,cis-muconate) [Schmidt 1980]; 2-Methyl-cis,cis-muconate -> ? (90% of the activity relative to cis,cis-muconate) [Schmidt 1980]; 3-Chloro-cis,cis-muconate -> 5-Chloromuconolactone (7.1% of the activity relative to cis,cis-muconate) [Schmidt 1980]; 3-Methyl-cis,cis-muconate -> beta-Methylmuconolactone (11.7% of the activity relative to cis,cis-muconate) [Schmidt 1980]; cis,cis-Muconate -> (+)-Muconolactone [Schmidt 1980, Oltmanns 1988, Camara 2007]; cis,cis-muconate -> muconolactone [Kajander 2003]; 2-chloro-cis,cis-muconate -> 5-chloromuconolactone + 2-chloromuconolactone [Camara 2007]; 2-methyl-cis,cis-muconate -> 2-methylmuconolactone [Camara 2007]; 3-Chloro-cis,cis-muconate -> 5-Chloromuconolactone [Camara 2007]; 3-methyl-cis,cis-muconate -> 4-methylmuconolactone [Camara 2007]
Metals and ions in Pseudomonas sp.: Mn2+ (active enzyme contains Mn2+) [Kajander 2003]
KM in Pseudomonas sp.: 0.018 mM for 3-methyl-cis,cis-muconate [Schmidt 1980]; 0.0558 mM for cis,cis-muconate [Schmidt 1980]; 0.105 mM for 2-methyl-cis,cis-muconate [Schmidt 1980]; 0.134 mM for 3-chloro-cis,cis-muconate [Schmidt 1980]; 0.415 mM for 2-chloro-cis,cis-muconate [Schmidt 1980]; 0.04 mM for cis,cis-muconate (wild-type enzyme) [Kajander 2003]; 0.143 mM for cis,cis-muconate (mutant enzyme T52G/T103S) [Kajander 2003]; 0.157 mM for cis,cis-muconate (mutant enzyme T52G) [Kajander 2003]; 0.011 mM for 3-methyl-cis,cis-muconate (isoform CatB, 25°C) [Camara 2007]; 0.0306 mM for 2-methyl-cis,cis-muconate (isoform CatB, 25°C) [Camara 2007]; 0.031 mM for cis,cis-muconate (isoform CatB, 25°C) [Camara 2007]; 0.099 mM for 3-chloro-cis,cis-muconate (isoform CatB, 25°C) [Camara 2007]
kcat in Pseudomonas sp.: 4 s-1 for cis,cis-muconate (mutant enzyme T52G) [Kajander 2003]; 17.5 s-1 for cis,cis-muconate (mutant enzyme T52G/F103S) [Kajander 2003]; 210 s-1 for cis,cis-muconate (wild-type enzyme) [Kajander 2003]; 3-6 s-1 for 2-methyl-cis,cis-muconate (isoform CatB, 25°C) [Camara 2007]; 14.4 s-1 for 3-chloro-cis,cis-muconate (isoform CatB, 25°C) [Camara 2007]; 27.8 s-1 for 3-methyl-cis,cis-muconate (isoform CatB, 25°C) [Camara 2007]; 186 s-1 for cis,cis-muconate (isoform CatB, 25°C) [Camara 2007]
Source tissue in Pseudomonas sp.: culture condition:1,4-dichlorobenzene-grown cell [Oltmanns 1988]
Variants in Pseudomonas sp.: T52G (turnover number with cis,cis-muconate is 52.5fold lower than that of the wild-type enzyme, Km-value for cis,cis-muconate is 3.9fold higher than that of wild-type enzyme) [Kajander 2003]; T52G/F103S (turnover number with cis,cis-muconate is 12fold lower than that of the wild-type enzyme, Km-value for cis,cis-muconate is 3.6fold higher than that of wild-type enzyme) [Kajander 2003]
Subunits in Pseudomonas sp.: x * 41076, calculated, x * 42000, SDS-PAGE [Camara 2007]
Molecular weight in Pseudomonas sp.: 41076 Da (x * 41076, calculated, x * 42000, SDS-PAGE) [Camara 2007]; 42000 Da (x * 41076, calculated, x * 42000, SDS-PAGE) [Camara 2007]
Crystal structure in Pseudomonas sp.: sitting-drop vapor diffusion method [Kajander 2003]
Cloning in Pseudomonas sp.: part of gene cluster involved in degradation of substituted salicylates [Camara 2007]
Purification in Pseudomonas sp.: purified from cell extracts of salicylate-, 4-methylsalicylate-, or 5-chlorosalicylate-grown cells [Camara 2007]

Protein in Pseudomonas reinekei: BVK86_00530 (Q4KPK2) (isoform SalC) [Camara 2007]; BVK86_08895 (C6YXG6) [Camara 2009]
Substrates and products in Pseudomonas reinekei: 2-chloro-cis,cis-muconate -> 5-chloromuconolactone + 2-chloromuconolactone [Camara 2007]; 2-methyl-cis,cis-muconate -> 2-methylmuconolactone [Camara 2007]; 3-Chloro-cis,cis-muconate -> 5-Chloromuconolactone [Camara 2007]; 3-methyl-cis,cis-muconate -> 4-methylmuconolactone [Camara 2007]; cis,cis-Muconate -> (+)-Muconolactone [Camara 2007]; 2-methylmuconate -> ? [Camara 2009]; 3-chloromuconate -> cis-dienelactone + protoanemonin (the highest turnover rate, 10fold higher than with 3-methylmuconate, is observed with 3-chloromuconate) [Camara 2009]; 3-methylmuconate -> ? [Camara 2009]; activity of the enzyme with muconate is negligible and at a substrate concentration of 0.1 mM substrate, the activity is only 0.4% of that with 3-chloromuconate, the enzyme is practically inactive with 2-chloromuconate [Camara 2009]
KM in Pseudomonas reinekei: 0.026 mM for 3-methyl-cis,cis-muconate (isoform SalC, 25°C) [Camara 2007]; 0.41 mM for 3-chloro-cis,cis-muconate (isoform SalC, 25°C) [Camara 2007]; 1.73 mM for cis,cis-muconate (isoform SalC, 25°C) [Camara 2007]; 0.0106 mM for 3-methylmuconate [Camara 2009]; 0.04 mM for 2-methylmuconate [Camara 2009]; 0.105 mM for 3-chloromuconate [Camara 2009]
kcat in Pseudomonas reinekei: 120 s-1 for 3-chloro-cis,cis-muconate (isoform SalC, 25°C) [Camara 2007]; 125 s-1 for cis,cis-muconate (isoform SalC, 25°C) [Camara 2007]; 186 s-1 for cis,cis-muconate (isoform CatB, 25°C) [Camara 2007]; 214 s-1 for 3-methyl-cis,cis-muconate (isoform SalC, 25°C) [Camara 2007]; 0.5 s-1 for 2-methylmuconate [Camara 2009]; 11 s-1 for 3-methylmuconate [Camara 2009]; 111 s-1 for 3-chloromuconate [Camara 2009]
kcat/KM in Pseudomonas reinekei: 10 mM-1 s-1 for 2-methylmuconate [Camara 2009]; 1000 mM-1 s-1 for 3-methylmuconate [Camara 2009]; 1100 mM-1 s-1 for 3-chloromuconate [Camara 2009]
Subunits in Pseudomonas reinekei: x * 40248, calculated [Camara 2007]; homooctamer (8 * 43000, SDS-PAGE) [Camara 2009]
Molecular weight in Pseudomonas reinekei: 40248 Da (x * 40248, calculated) [Camara 2007]; 39760 Da (subunit, calculated from amino acid sequence) [Camara 2009]; 43000 Da (8 * 43000, SDS-PAGE) [Camara 2009]; 350000 Da (gel filtration) [Camara 2009]
Cloning in Pseudomonas reinekei: part of gene cluster involved in degradation of substituted salicylates [Camara 2007]
Purification in Pseudomonas reinekei: purified from cell extracts of salicylate-, 4-methylsalicylate-, or 5-chlorosalicylate-grown cells [Camara 2007]; MonoQ column chromatography and Superose 12 gel filtration [Camara 2009]
Names used in Pseudomonas reinekei: (chloro)muconate cycloisomerase [Camara 2009]; MCI [Camara 2009]; MCIccaB (a functional intermediate between chloromuconate cycloisomerases and muconate cycloisomerases) [Camara 2009]; muconate cycloisomerase [Camara 2009]

Protein in Cutaneotrichosporon cutaneum: studied in [Powlowski 1985, Gaal 1980, Mazur 1994]
Reaction and mechanism in Cutaneotrichosporon cutaneum: (+)-muconolactone = cis,cis-muconate (syn lactonization) [Mazur 1994]
Natural substrates and products in Cutaneotrichosporon cutaneum: 3-Methyl-cis,cis-muconate -> ? (enzyme of the beta-ketoadipate pathway that also functions in the reaction sequence for converting 3-methyl-cis,cis-muconate) [Powlowski 1985]; cis,cis-Muconate -> ? (enzyme of the beta-ketoadipate pathway) [Powlowski 1985]; cis,cis-Muconate -> ? (inducible enzyme) [Gaal 1980]
Substrates and products in Cutaneotrichosporon cutaneum: 3-Methyl-cis,cis-muconate -> beta-Methylmuconolactone [Powlowski 1985, Mazur 1994]; cis,cis-Muconate -> (+)-Muconolactone [Powlowski 1985]; cis,cis-Muconate -> (+)-Muconolactone (no activity against trans-trans-muconate) [Gaal 1980]; cis,trans-Muconate -> ? (no activity) [Gaal 1980]; 3-Bromo-cis,cis-muconate -> ? (at 9% of the activity relative to 3-methyl-cis,cis-muconate) [Mazur 1994]; 3-Chloro-cis,cis-muconate -> 5-Chloromuconolactone (at 11% of the activity relative to 3-methyl-cis,cis-muconate) [Mazur 1994]; 3-Fluoro-cis,cis-muconate -> (+)-4-Fluoromuconolactone (at 17% of the activity relative to 3-methyl-cis,cis-muconate) [Mazur 1994]; cis,cis-Muconate -> (+)-Muconolactone (product: i.e. 5-oxo-2,5-dihydrofuran-2-acetate, , (4S)-muconolactone) [Mazur 1994]
Metals and ions in Cutaneotrichosporon cutaneum: no requirement for divalent metal ions [Powlowski 1985, Gaal 1980]
Activators (+) in Cutaneotrichosporon cutaneum: contains one thiol group, essential for activity [Gaal 1980]
KM in Cutaneotrichosporon cutaneum: 0.025 mM for cis,cis-muconate [Gaal 1980]
Specific activity in Cutaneotrichosporon cutaneum: 18.2 µmol/min/mg [Mazur 1994]
Source tissue in Cutaneotrichosporon cutaneum: culture condition:p-cresol-grown cell [Powlowski 1985]; culture condition:phenol-grown cell [Powlowski 1985, Gaal 1980]
Subunits in Cutaneotrichosporon cutaneum: monomer (1 * 48000, SDS-PAGE) [Gaal 1980]; tetramer (4 * 43000, SDS-PAGE) [Mazur 1994]
Molecular weight in Cutaneotrichosporon cutaneum: 48000 Da (1 * 48000, SDS-PAGE) [Gaal 1980]; 52000 Da (gel filtration) [Gaal 1980]; 43000 Da (4 * 43000, SDS-PAGE) [Mazur 1994]; 169000 Da (gel filtration) [Mazur 1994]
pH optimum in Cutaneotrichosporon cutaneum: 4-5.6 [Powlowski 1985]; 6.6 [Gaal 1980]
pH range in Cutaneotrichosporon cutaneum: 3.2-6.5 (50% of maximal activity at pH 3.2 and 6.5) [Powlowski 1985]; 6-7 (less than 50% of maximal activity below pH 6 and above pH 7) [Gaal 1980]
Storage in Cutaneotrichosporon cutaneum: -24°C, 3 weeks, 5% loss of activity [Gaal 1980]; 4°C, 8 days, 6% loss of activity [Gaal 1980]

Protein in Acinetobacter calcoaceticus: studied in [Shanley 1986, Vollmer 1998]
Natural substrates and products in Acinetobacter calcoaceticus: cis,cis-muconate -> muconolactone (the enzyme plays a crucial role in the bacterial degradation of aromatic compounds by converting cis,cis-muconate, the product of catechol ring cleavage to (4S)-muconolactone) [Vollmer 1998]
Substrates and products in Acinetobacter calcoaceticus: cis,cis-Muconate -> (+)-Muconolactone [Shanley 1986]; 2-Chloro-cis,cis-muconate -> ? [Vollmer 1998]; 2-Methyl-cis,cis-muconate -> ? [Vollmer 1998]; 3-Fluoro-cis,cis-muconate -> ? [Vollmer 1998]; 3-Methyl-cis,cis-muconate -> ? [Vollmer 1998]; cis,cis-muconate -> muconolactone [Vollmer 1998]; no activity with 3-chloro-cis,cis-muconate and 2,4-dichloro-cis,cis-muconate [Vollmer 1998]
Inhibitors (-) in Acinetobacter calcoaceticus: 2,4-dichloro-cis,cis-muconate (inhibitor of cis,cis-muconate conversion) [Vollmer 1998]; 2-fluoro-cis,cis-muconate (inhibitor of cis,cis-muconate conversion) [Vollmer 1998]
Ki in Acinetobacter calcoaceticus: 0.027 mM for 2-fluoro-cis,cis-muconate (inhibitor of cis,cis-muconate conversion) [Vollmer 1998]; 0.035 mM for 2,4-dichloro-cis,cis-muconate (inhibitor of cis,cis-muconate conversion) [Vollmer 1998]
KM in Acinetobacter calcoaceticus: 0.099 mM for 3-methyl-cis,cis-muconate (pH 7.5, 25°C) [Vollmer 1998]; 0.1 mM for 3-fluoro-cis,cis-muconate (pH 7.5, 25°C) [Vollmer 1998]; 0.13 mM for cis,cis-muconate (pH 7.5, 25°C) [Vollmer 1998]; 0.29 mM for 2-chloro-cis,cis-muconate (pH 7.5, 25°C) [Vollmer 1998]; 0.49 mM for 2-methyl-cis,cis-muconate (pH 7.5, 25°C) [Vollmer 1998]
kcat in Acinetobacter calcoaceticus: 1020 s-1 for 2-chloro-cis,cis-muconate (pH 7.5, 25°C) [Vollmer 1998]; 108000 s-1 for 3-methyl-cis,cis-muconate (pH 7.5, 25°C) [Vollmer 1998]; 156000 s-1 for 3-fluoro-cis,cis-muconate (pH 7.5, 25°C) [Vollmer 1998]; 202000 s-1 for 2-methyl-cis,cis-muconate (pH 7.5, 25°C) [Vollmer 1998]; 222000 s-1 for cis,cis-muconate (pH 7.5, 25°C) [Vollmer 1998]
Cloning in Acinetobacter calcoaceticus: expression in Escherichia coli or Pseudomonas putida [Shanley 1986]
Names used in Acinetobacter calcoaceticus: ADP1 [Vollmer 1998]

Protein in Arthrobacter sp.: studied in [Murakami 2004]
Substrates and products in Arthrobacter sp.: 2-methyl-cis,cis-muconate -> 2-methylmuconolactone [Murakami 2004]; 3-Chloro-cis,cis-muconate -> 5-Chloromuconolactone [Murakami 2004]; 3-ethyl-cis,cis-muconate -> 4-ethylmuconolactone [Murakami 2004]; 3-methyl-cis,cis-muconate -> 4-methylmuconolactone [Murakami 2004]; cis,cis-Muconate -> (+)-Muconolactone [Murakami 2004]; no substrate: 2-chloro-cis,cis-muconate, 2-fluoro-cis,cis-muconate [Murakami 2004]
Metals and ions in Arthrobacter sp.: Mg2+ (56% of the activity with Mn2+) [Murakami 2004]; Mn2+ (required, 25% residual activity without addition of Mn2+) [Murakami 2004]; Co2+ may not replace for Mn2+ [Murakami 2004]
KM in Arthrobacter sp.: 0.029 mM for 2-methyl-cis,cis-muconate (24°C, pH 8.0) [Murakami 2004]; 0.046 mM for 3-chloro-cis,cis-muconate (24°C, pH 8.0) [Murakami 2004]; 0.075 mM for 3-methyl-cis,cis-muconate (24°C, pH 8.0) [Murakami 2004]; 0.15 mM for cis,cis-muconate (24°C, pH 8.0) [Murakami 2004]; 0.67 mM for 3-ethyl-cis,cis-muconate (24°C, pH 8.0) [Murakami 2004]
Specific activity in Arthrobacter sp.: 41 µmol/min/mg (24°C, pH 8.0) [Murakami 2004]
Subunits in Arthrobacter sp.: hexamer (6 * 43000, SDS-PAGE, 6 * 40926, calculated) [Murakami 2004]
Molecular weight in Arthrobacter sp.: 40926 Da (6 * 43000, SDS-PAGE, 6 * 40926, calculated) [Murakami 2004]; 43000 Da (6 * 43000, SDS-PAGE, 6 * 40926, calculated) [Murakami 2004]; 280000 Da (gel filtration) [Murakami 2004]
pH optimum in Arthrobacter sp.: 7.5 [Murakami 2004]
pH range in Arthrobacter sp.: 7-11 (more than 70% of maximum activity within this range) [Murakami 2004]
Thermal stability in Arthrobacter sp.: 65 °C (10 min, more than 90% residual activity) [Murakami 2004]; 70 °C (10 min, complete loss of activity) [Murakami 2004]
Cloning in Arthrobacter sp.: gene catB [Murakami 2004]

Protein in Frateuria sp.: ANA-18 [Murakami 1998b]
Natural substrates and products in Frateuria sp.: cis,cis-muconate -> muconolactone (different inducible production of MC I and MC II suggest that two catechol branches involved in the beta-ketoadipate pathway function in Frateuria sp. ANA-18) [Murakami 1998b]
Substrates and products in Frateuria sp.: cis,cis-muconate -> muconolactone [Murakami 1998b]
Metals and ions in Frateuria sp.: Co2+ (6% of the activity with Mn2+, enzyme form MC II) [Murakami 1998b]; Fe2+ (0.4% of the activity with Mn2+, enzyme form MC II) [Murakami 1998b]; Mg2+ (28% of the activity with Mn2+, enzyme form MC I. 17% of the activity with Mn2+, enzyme form MC II) [Murakami 1998b]
Inhibitors (-) in Frateuria sp.: CuSO4 (1.0 mM, complete inhibition of MC I and MC II) [Murakami 1998b]; EDTA (1.0 mM, complete inhibition of MC I and MC II) [Murakami 1998b]; HgCl2 (0.5 mM, complete inhibition of enzyme form MC I and MC II) [Murakami 1998b]; PCMB [Murakami 1998b]
Subunits in Frateuria sp.: x * 44000, SDS-PAGE [Murakami 1998b]
Molecular weight in Frateuria sp.: 44000 Da (x * 44000, SDS-PAGE) [Murakami 1998b]; 400000 Da (gel filtration) [Murakami 1998b]
pH optimum in Frateuria sp.: 6 (enzyme form MC I and MC II) [Murakami 1998b]
pH range in Frateuria sp.: 5.5-7.5 (enzyme form MCI shows more than 80% of maximal activity in the range pH 5.5-7.5) [Murakami 1998b]; 6-7 (enzyme form MCII shows more than 80% of maximal activity in the range pH 6.0-7.0) [Murakami 1998b]
Thermal stability in Frateuria sp.: 70 °C (10 min, 65% loss of activity of enzyme form MC I) [Murakami 1998b]; 75 °C (10 min, 19% loss of activity of enzyme form MC II) [Murakami 1998b]
Names used in Frateuria sp.: MC II [Murakami 1998b]; MC O [Murakami 1998b]

Protein in Rhodococcus opacus: studied in [Shumkova 2009, Kolomytseva 2014]
Substrates and products in Rhodococcus opacus: 2-methylmuconate -> ? (27% activity compared to cis,cis-muconate) [Shumkova 2009]; 3-chloromuconate -> ? (9% activity compared to cis,cis-muconate) [Shumkova 2009]; 3-methylmuconate -> ? (26% activity compared to cis,cis-muconate) [Shumkova 2009]; cis,cis-muconate -> muconolactone (best substrate) [Shumkova 2009]
Metals and ions in Rhodococcus opacus: the absence of MnCl2 in the reaction medium has no effect on the activity of MCI [Shumkova 2009]
KM in Rhodococcus opacus: 0.0071 mM for cis,cis-muconate (at 25°C) [Shumkova 2009]
Specific activity in Rhodococcus opacus: 0.49 µmol/min/mg (cell-free extract) [Shumkova 2009]; 8.3 µmol/min/mg (after 17fold purification) [Shumkova 2009]
Subunits in Rhodococcus opacus: homooctamer [Kolomytseva 2014]
Temperature optimum in Rhodococcus opacus: 60 °C [Shumkova 2009]
Thermal stability in Rhodococcus opacus: 60 °C (the activity of MCI persists after heating at 60°C for 15 min) [Shumkova 2009]
Crystal structure in Rhodococcus opacus: the crystallographic structure of the chloromuconate cycloisomerase from Rhodococcus opacus is determined at 2.5 A of resolution. Results highlight that a histidine, located in a loop that closes the active site cavity upon the binding of the substrate, could be related to the dehalogenation inability of Rho-2-CMCI [Kolomytseva 2014]
Purification in Rhodococcus opacus: Q-Sepharose column chromatography [Shumkova 2009]
Names used in Rhodococcus opacus: MCI [Shumkova 2009]; 2-chloromuconate cycloisomerase [Kolomytseva 2014]; Rho-2-CMCI [Kolomytseva 2014]

Protein in Pseudomonas fluorescens: catB (Q4K9X1) [Gerlt 2009]; studied in [Somboon 2012]
Reaction and mechanism in Pseudomonas fluorescens: (+)-muconolactone = cis,cis-muconate (reaction mechanism, DFT QM/MM calculations and structure-function relationship, overview) [Somboon 2012]
Substrates and products in Pseudomonas fluorescens: cis,cis-muconate -> (4S)-muconolactone (syn-cycloisomerization) [Gerlt 2009]; cis,cis-hexadienedioate <=> 2,5-dihydro-5-oxofuran-2-acetate (conversion of cis,cis-muconate to muconolactone, two proximal Lys residues exist in the active sites, which can potentially lead, via a single intermediate form, to the formation of either the syn- or anti-products. The enzyme from Pseudomonas fluorescens forms an anti-product, overview) [Somboon 2012]
Metals and ions in Pseudomonas fluorescens: Mg2+ (Mg2+ binds deep within a non-solvent exposed cavity, coordinated by 2 aspartate and 1 glutamic acid residues, a single water molecule and the substrate, in a distorted octahedral form. The carboxylate of cis,cis-muconate binds across the Mg2+ ion in conformations that display mirror-like symmetry in the two different proteins) [Somboon 2012]
Subunits in Pseudomonas fluorescens: TIM barrel-like alpha/beta protein fold [Somboon 2012]
Crystal structure in Pseudomonas fluorescens: in complex with Mg2+, hanging drop vapor diffusion method, using 20% (v/v) PEG 1000, 0.1 M cacodylate, pH 6.5, and 0.2 M MgCl2, or in complex with Mg2+ and cis,cis-muconate, hanging drop vapor diffusion method, using 2.0 M (NH4)2SO4, 0.1 M MES, pH 6.0, and 5% (v/v) isopropanol [Gerlt 2009]
Cloning in Pseudomonas fluorescens: expressed in Escherichia coli BL21-RIL cells [Gerlt 2009]
Purification in Pseudomonas fluorescens: nickel-affinity column chromatography and gel filtration [Gerlt 2009]
Names used in Pseudomonas fluorescens: cis,cis-muconate lactonizing enzyme [Gerlt 2009, Somboon 2012]; MLE-1 [Gerlt 2009]; Muconate lactonizing enzyme [Gerlt 2009]; MLE [Somboon 2012]; syn-MLE [Somboon 2012]

Protein in Rhodococcus rhodochrous: N75 [Cha 2003]
Substrates and products in Rhodococcus rhodochrous: 2,3-dimethyl-cis,cis-muconate -> 2,3-dimethylmuconolactone [Cha 2003]; 2,4-dimethyl-cis,cis-muconate -> 2,4-dimethylmuconolactone [Cha 2003]; 2-methyl-cis,cis-muconate -> 2-methylmuconolactone [Cha 2003]; 3-ethyl-cis,cis-muconate -> 4-ethylmuconolactone [Cha 2003]; 3-methyl-cis,cis-muconate -> 4-methylmuconolactone [Cha 2003]; cis,cis-muconate -> (4S)-muconolactone [Cha 2003]; the methyl substitution at the C-2 position of muconate directs the cycloisomerization by 1,4-addition rather than 3,6-addition. The steric influence caused by methyl substitution may encourage the 1,4-cycloisomerization [Cha 2003]
KM in Rhodococcus rhodochrous: 0.16 mM for cis,cis-muconate (pH 8.0) [Cha 2003]
Subunits in Rhodococcus rhodochrous: hexamer (6 * 40000, SDS-PAGE) [Cha 2003]
Molecular weight in Rhodococcus rhodochrous: 40000 Da (6 * 40000, SDS-PAGE) [Cha 2003]; 236000 Da (gel filtration) [Cha 2003]
pH optimum in Rhodococcus rhodochrous: 7.5 [Cha 2003]
Purification in Rhodococcus rhodochrous: a single cycloisomerase with no isoforms [Cha 2003]

Protein in Mycolicibacterium smegmatis: studied in [Gerlt 2009, Somboon 2012]
Reaction and mechanism in Mycolicibacterium smegmatis: (+)-muconolactone = cis,cis-muconate (reaction mechanism, DFT QM/MM calculations and structure-function relationship, overview) [Somboon 2012]
Substrates and products in Mycolicibacterium smegmatis: cis,cis-muconate -> (+)-(4S)-muconolactone (syn-cycloisomerization) [Gerlt 2009]; cis,cis-hexadienedioate <=> 2,5-dihydro-5-oxofuran-2-acetate (conversion of cis,cis-muconate to muconolactone, two proximal Lys residues exist in the active sites, which can potentially lead, via a single intermediate form, to the formation of either the syn- or anti-products. The enzyme from Mycobacterium smegmatis forms a syn-product, overview) [Somboon 2012]
Metals and ions in Mycolicibacterium smegmatis: Mg2+ (Mg2+ binds deep within a non-solvent exposed cavity, coordinated by 2 aspartate and 1 glutamic acid residues, a single water molecule and the substrate, in a distorted octahedral form. The carboxylate of cis,cis-muconate binds across the Mg2+ ion in conformations that display mirror-like symmetry in the two different proteins) [Somboon 2012]
Subunits in Mycolicibacterium smegmatis: TIM barrel-like alpha/beta protein fold [Somboon 2012]
Crystal structure in Mycolicibacterium smegmatis: in complex with Mg2+, hanging drop vapor diffusion method, using 10% (v/v) 2-propanol, 0.1 M MES, pH 6.0, and 0.2 M Ca(OAc)2, or in complex with Mg2+ and cis,cis-muconate, hanging drop vapor diffusion method, using 1.0 M (NH4)2SO4, 0.1 M HEPES, pH 7.0, and 0.5% (w/v) PEG 8000 [Gerlt 2009]
Cloning in Mycolicibacterium smegmatis: expressed in Escherichia coli BL21-RIL cells [Gerlt 2009]
Purification in Mycolicibacterium smegmatis: nickel-affinity column chromatography and gel filtration [Gerlt 2009]
Names used in Mycolicibacterium smegmatis: cis,cis-muconate lactonizing enzyme [Gerlt 2009, Somboon 2012]; MLE-2 [Gerlt 2009]; Muconate lactonizing enzyme [Gerlt 2009]; anti-MLE [Somboon 2012]; MLE [Somboon 2012]

Protein in Delftia acidovorans: CA28 [Hinteregger 1993]
Substrates and products in Delftia acidovorans: 2-Methyl-cis,cis-muconate -> ? (at 80% of the activity relative to cis,cis-muconate) [Hinteregger 1993]; cis,cis-Muconate -> (+)-Muconolactone [Hinteregger 1993]
KM in Delftia acidovorans: 0.057 mM for cis,cis-muconate [Hinteregger 1993]; 0.18 mM for 2-methyl-cis,cis-muconate [Hinteregger 1993]
Specific activity in Delftia acidovorans: 0.115 µmol/min/mg [Hinteregger 1993]
Source tissue in Delftia acidovorans: culture condition:aniline-grown cell [Hinteregger 1993]
pH optimum in Delftia acidovorans: 7.5 [Hinteregger 1993]
pH range in Delftia acidovorans: 6-8.5 (pH 6: about 60% of maximal activity, pH 8.5: about 50% of maximal activity) [Hinteregger 1993]
Thermal stability in Delftia acidovorans: 60 °C (10 min, activity is strongly affected) [Hinteregger 1993]
Storage in Delftia acidovorans: -20°C, 24 h, complete loss of activity [Hinteregger 1993]
Purification in Delftia acidovorans: partial [Hinteregger 1993]

Protein in Pseudomonas aeruginosa: studied in [Blasco 2008]
Natural substrates and products in Pseudomonas aeruginosa: cis,cis-muconate -> muconolactone (i.e. cis,cis-hexadienedioate or (2Z,4Z)-hexa-2,4-dienedioate, in vitro activity; product: i.e. (2,5-dihydro-5-oxofuran-2-yl)acetate) [Blasco 2008]; the enzyme is involved in degradation of 4-chlorobenzenesulfonic acid, 4CBSA, the major polar by-product of the chemical synthesis of 1,1,1-trichloro-2,2-bis-(4-chlorophenyl) ethane, DDT, overview, 4-chlorobenzenesulfonic acid catabolic pathway, overview [Blasco 2008]
Substrates and products in Pseudomonas aeruginosa: 3-chloro-cis,cis-muconate -> 4-chloro-muconolactone (product: unstable) [Blasco 2008]; 3-chloro-cis,cis-muconate -> cis-dienelactone + protoanemonin + Cl- + H2O + CO2 (in vitro activity; product: product ratio is 76:24, protoanemonin is antibiotically active) [Blasco 2008]; cis,cis-muconate -> muconolactone [Blasco 2008]
Activators (+) in Pseudomonas aeruginosa: enzyme induction by 4-chlorobenzenesulfonic acid [Blasco 2008]
Specific activity in Pseudomonas aeruginosa: 0.017 µmol/min/mg (substrate 3-chloro-cis,cis-muconate, crude enzyme extrat) [Blasco 2008]; 0.035 µmol/min/mg (substrate cis,cis-muconate, crude enzyme extract) [Blasco 2008]
Purification in Pseudomonas aeruginosa: native enzyme partially by anion exchange chromatography [Blasco 2008]
Names used in Pseudomonas aeruginosa: (chloro)-muconate cycloisomerase [Blasco 2008]; MCI [Blasco 2008]

Protein in Pseudomonas putida PRS2000: PRS2000 [Helin 1995, Vollmer 1998]
Natural substrates and products in Pseudomonas putida PRS2000: cis,cis-Muconate -> ? (enzyme of the beta-ketoadipate pathway) [Helin 1995]; cis,cis-muconate -> muconolactone (the enzyme plays a crucial role in the bacterial degradation of aromatic compounds by converting cis,cis-muconate, the product of catechol ring cleavage to (4S)-muconolactone) [Vollmer 1998]
Substrates and products in Pseudomonas putida PRS2000: cis,cis-Muconate -> (+)-Muconolactone [Helin 1995]; 2,4-dichloro-cis,cis-muconate -> ? [Vollmer 1998]; 3-Fluoro-cis,cis-muconate -> ? [Vollmer 1998]; 3-Methyl-cis,cis-muconate -> ? [Vollmer 1998]; cis,cis-muconate -> muconolactone [Vollmer 1998]

Protein in Pseudomonas sp. B13: B13 [Schmidt 1980]
Substrates and products in Pseudomonas sp. B13: 2-Chloro-cis,cis-muconate -> ? (0.8% of the activity relative to cis,cis-muconate) [Schmidt 1980]; 2-Methyl-cis,cis-muconate -> ? (90% of the activity relative to cis,cis-muconate) [Schmidt 1980]; 3-Chloro-cis,cis-muconate -> 5-Chloromuconolactone (7.1% of the activity relative to cis,cis-muconate) [Schmidt 1980]; 3-Methyl-cis,cis-muconate -> beta-Methylmuconolactone (11.7% of the activity relative to cis,cis-muconate) [Schmidt 1980]; cis,cis-Muconate -> (+)-Muconolactone [Schmidt 1980, Oltmanns 1988]

Protein in Rhodococcus rhodochrous N75: N75 [Cha 2003]
Substrates and products in Rhodococcus rhodochrous N75: 2-methyl-cis,cis-muconate -> 2-methylmuconolactone [Cha 2003]; 3-ethyl-cis,cis-muconate -> 4-ethylmuconolactone [Cha 2003]; 3-methyl-cis,cis-muconate -> 4-methylmuconolactone [Cha 2003]; cis,cis-muconate -> (4S)-muconolactone [Cha 2003]; the methyl substitution at the C-2 position of muconate directs the cycloisomerization by 1,4-addition rather than 3,6-addition. The steric influence caused by methyl substitution may encourage the 1,4-cycloisomerization [Cha 2003]

Protein in Arthrobacter sp. BA-5-17: studied in [Murakami 2004]
Substrates and products in Arthrobacter sp. BA-5-17: 3-Chloro-cis,cis-muconate -> 5-Chloromuconolactone [Murakami 2004]; 3-ethyl-cis,cis-muconate -> 4-ethylmuconolactone [Murakami 2004]; 3-methyl-cis,cis-muconate -> 4-methylmuconolactone [Murakami 2004]; cis,cis-Muconate -> (+)-Muconolactone [Murakami 2004]; no substrate: 2-chloro-cis,cis-muconate, 2-fluoro-cis,cis-muconate [Murakami 2004]

Protein in Pseudomonas reinekei MT1: BVK86_00530 (Q4KPK2) (isoform SalC) [Camara 2007]
Substrates and products in Pseudomonas reinekei MT1: 2-chloro-cis,cis-muconate -> 5-chloromuconolactone + 2-chloromuconolactone [Camara 2007]; 2-methyl-cis,cis-muconate -> 2-methylmuconolactone [Camara 2007]; 3-Chloro-cis,cis-muconate -> 5-Chloromuconolactone [Camara 2007]; 3-methyl-cis,cis-muconate -> 4-methylmuconolactone [Camara 2007]; cis,cis-Muconate -> (+)-Muconolactone [Camara 2007]

References:
[Shanley 1986] Shanley, M.S.; Neidle, E.L.; Parales, R.E.; Ornston, L.N. Cloning and expression of Acinetobacter calcoaceticus catBCDE genes in Pseudomonas putida and Escherichia coli (1986), J. Bacteriol., 165, 557-563.
[Schmidt 1980] Schmidt, E.; Knackmuss, H.J. Chemical structure and biodegradability of halogenated aromatic compounds. Conversion of chlorinated muconic acids into maleoylacetic acid (1980), Biochem. J., 192, 339-347.
[Powlowski 1985] Powlowski, J.B.; Ingebrand, J.; Dagley, S. Enzymology of the beta-ketoadipate pathway in Trichosporon cutaneum (1985), J. Bacteriol., 163, 1136-1141.
[Gaal 1980] Gaal, A.; Neujahr, H.Y. cis,cis-Muconate cyclase from Trichosporon cutaneum (1980), Biochem. J., 191, 37-43.
[Helin 1995] Helin, S.; Kahn, P.C.; Guha, B.L.; Mallows, D.G.; Goldman, A. The refined X-ray structure of muconate lactonizing enzyme from Pseudomonas putida PRS2000 at 1.85 A resolution (1995), J. Mol. Biol., 254, 918-941.
[Mazur 1994] Mazur, P.; Piecken, W.A.; Budihas, S.R.; Williams, S.E.; Wong, S.; Kozarich, J.W. cis,cis-Muconate lactonizing enzyme from Trichosporon cutaneum: evidence for a novel class of cycloisomerases in eucaryotes (1994), Biochemistry, 33, 1961-1970.
[Hinteregger 1993] Hinteregger, C.; Ferschl, A.; Loidl, M.; Streichsbier, F. Metabolism of aniline and 3-chloroaniline in Pseudomonas acidovorans CA28: evidence of isofunctional muconate cycloisomerases (1993), J. Basic Microbiol., 33, 301-309.
[Oltmanns 1988] Oltmanns, R.H.; Rast, H.G.; Reineke, W. Degradation of 1,4-dichlorobenzene by enriched and constructed bacteria (1988), Appl. Microbiol. Biotechnol., 28, 609-616.
[Vollmer 1998] Vollmer, M.D.; Hoier, H.; Hecht, H.J.; Schell, U.; Groning, J.; Goldman, A.; Schlomann, M. Substrate specificity of and product formation by muconate cycloisomerases: an analysis of wild-type enzymes and engineered variants (1998), Appl. Environ. Microbiol., 64, 3290-3299.
[Murakami 1998b] Murakami, S.; Takemoto, J.; Takashima, A.; Shinke, R.; Aoki, K. Purification and characterization of two muconate cycloisomerase isoenzymes from aniline-assimilating Frateuria species ANA-18 (1998), Biosci. Biotechnol. Biochem., 62, 1129-1133.
[Cha 2003] Cha, C.J.; Bruce, N.C. Stereo- and regiospecific cis,cis-muconate cycloisomerization by Rhodococcus rhodochrous N75 (2003), FEMS Microbiol. Lett., 224, 29-34.
[Kajander 2003] Kajander, T.; Lehtio, L.; Schlomann, M.; Goldman, A. The structure of Pseudomonas P51 Cl-muconate lactonizing enzyme: co-evolution of structure and dynamics with the dehalogenation function (2003), Protein Sci., 12, 1855-1864.
[Murakami 2004] Murakami, S.; Kohsaka, C.; Okuno, T.; Takenaka, S.; Aoki, K. Purification, characterization, and gene cloning of cis,cis-muconate cycloisomerase from benzamide-assimilating Arthrobacter species BA-5-17 (2004), FEMS Microbiol. Lett., 231, 119-124.
[Camara 2007] Camara, B.; Bielecki, P.; Kaminski, F.; dos Santos, V.M.; Plumeier, I.; Nikodem, P.; Pieper, D.H. A gene cluster involved in degradation of substituted salicylates via ortho cleavage in Pseudomonas sp. strain MT1 encodes enzymes specifically adapted for transformation of 4-methylcatechol and 3-methylmuconate (2007), J. Bacteriol., 189, 1664-1674.
[Blasco 2008] Blasco, R.; Ramos, J.L.; Wittich, R.M. Pseudomonas aeruginosa strain RW41 mineralizes 4-chlorobenzenesulfonate, the major polar by-product from DDT manufacturing (2008), Environ. Microbiol., 10, 1591-1600.
[Gerlt 2009] Gerlt, J. Evolution of enzymatic activities in the enolase superfamily: Stereochemically distinct mechanisms in two famillies of cis,cis-muconate lactonizing enzymes (2009), Biochemistry, 48, 1445-1453.
[Shumkova 2009] Shumkova, E.; Solyanikova, I.; Plotnikova, E.; Golovleva, L. Phenol degradation by Rhodococcus opacus strain 1G (2009), Appl. Biochem. Microbiol., 45, 43-49.
[Camara 2009] Camara, B.; Nikodem, P.; Bielecki, P.; Bobadilla, R.; Junca, H.; Pieper, D.H. Characterization of a gene cluster involved in 4-chlorocatechol degradation by Pseudomonas reinekei MT1 (2009), J. Bacteriol., 191, 4905-4915.
[Somboon 2012] Somboon, T.; Gleeson, M.P.; Hannongbua, S. Insight into the reaction mechanism of cis,cis-muconate lactonizing enzymes: a DFT QM/MM study (2012), J. Mol. Model., 18, 525-531.
[Kolomytseva 2014] Kolomytseva, M.; Ferraroni, M.; Chernykh, A.; Golovleva, L.; Scozzafava, A. Structural basis for the substrate specificity and the absence of dehalogenation activity in 2-chloromuconate cycloisomerase from Rhodococcus opacus 1CP (2014), Biochim. Biophys. Acta, 1844, 1541-1549.